EC 3.4.21.62: Subtilisin (BRENDA) (part 9 of 11)
Reaction: Hydrolysis of proteins with broad specificity for peptide bonds, and a preference for a large uncharged residue in P1. Hydrolyses peptide amides

Protein in Vibrio cholerae serotype O1: VC_0157 (Q9KVI8) [Howell 2019]
Natural substrates and products in Vibrio cholerae serotype O1: intelectin + H2O -> ? (enzyme IvaP is able to cleave purified intelectin, which inhibits intelectin binding to Vibrio cholerae) [Howell 2019]; IvaP I9 domain + H2O -> ? (a temporary inhibitor and substrate of purified IvaP) [Howell 2019]; Ser361 contributes to IvaP autoprocessing in stationary-phase cultures [Howell 2019]
Substrates and products in Vibrio cholerae serotype O1: intelectin + H2O -> ? [Howell 2019]; enzyme IvaP performs autoprocessing involving residue Ser361. Identification of the N-terminal enzyme IvaP cleavage sequence AAQDNV [Howell 2019]; N-succinyl-Ala-Ala-Pro-Phe-4-nitroanilide + H2O -> N-succinyl-Ala-Ala-Pro-Phe + 4-nitroaniline [Howell 2019]
Inhibitors (-) in Vibrio cholerae serotype O1: IvaP I9 domain (the N-terminal propeptide of enzyme IvaP, the IvaP I9 domain, can temporarily inhibit, and be cleaved by, the purified enzyme) [Howell 2019]; no inhibition by EDTA and benzamidine [Howell 2019]; PMSF (strong inhibition) [Howell 2019]
Function in Vibrio cholerae serotype O1: evolution (IvaP bears homology to subtilisin-like enzymes, a large family of serine proteases primarily comprised of secreted endopeptidases. IvaP contains a C-terminal bacterial prepeptidase PPC domain that is not typically found in subtilases but facilitates the secretion of other prokaryotic enzymes and is often cleaved extracellularly) [Howell 2019]; physiological function (Vibrio cholerae-secreted serine protease, IvaP, is active in Vibrio cholerae-infected rabbits and human choleric stool. Enzyme IvaP alters the activity of several host and pathogen enzymes in the gut and, along with other secreted Vibrio cholerae proteases, decreases binding of intelectin, an intestinal carbohydrate-binding protein, to Vibrio cholerae in vivo. IvaP plays a role in modulating intelectin-Vibrio cholerae interactions, it subverts this host-pathogen interaction in vivo) [Howell 2019]
Localisation in Vibrio cholerae serotype O1: extracellular (the enzyme proform contains a signal peptide and is secreted) [Howell 2019]
Post-translational modification in Vibrio cholerae serotype O1: proteolytic modification (IvaP undergoes extensive post-translational processing. Following secretion, enzyme IvaP is cleaved at least three times to yield a truncated enzyme with serine hydrolase activity, extracellular maturation requires a series of sequential N- and C-terminal cleavage events congruent with the enzyme's mosaic protein domain structure. IvaP can be partially processed in trans, but intramolecular proteolysis is most likely required to generate the mature enzyme. Unlike many other subtilisin-like enzymes, the IvaP cleavage pattern is consistent with stepwise processing of the N-terminal propeptide, which can temporarily inhibit, and be cleaved by, the purified enzyme. IvaP processing results in the loss of about 139 amino acids (about 15 kDa) from the IvaP N-terminus and about 23 amino acids (about 3 kDa) from the IvaP C-terminus, cleavage pattern overview. These sequencing results are consistent with N-terminal cleavage of the 44-kDa IvaP intermediate to the fully cleaved 38-kDa form. A trypsin-like serine protease can cleave the inactive form of IvaP. IvaP exhibits strain-specific processing, comparisons of strains C6706, Haiti, E7946, and N1696) [Howell 2019]
Variants in Vibrio cholerae serotype O1: S361A (site-directed mutagenesis, mutation of the catalytic residue partially inhibits autoproteolysis, but the IvaPS361A mutant can be cleaved to the 47-kDa mature form through a mechanism other than autoproteolysis) [Howell 2019]
Subunits in Vibrio cholerae serotype O1: x * 49000, recombinant His6-/FLAG-tagged enzyme, SDS-PAGE, x * 47000, recombinant FLAG-tagged enzyme, SDS-PAGE, x * 44000, recombinant detagged enzyme, SDS-PAGE, x * 38000, recombinant detagged, cleaved mature enzyme, SDS-PAGE [Howell 2019]
pH optimum in Vibrio cholerae serotype O1: 9 [Howell 2019]
pH range in Vibrio cholerae serotype O1: 7.5-10 (high activity at) [Howell 2019]
Cloning in Vibrio cholerae serotype O1: recombinant expression of C-terminally His6- and FLAG-tagged wild-type and mutant enzymes in Escherichia coli [Howell 2019]
Purification in Vibrio cholerae serotype O1: native mature enzyme from cell supernatants by anion exchange chromatography to apparent homogeneity [Howell 2019]
Names used in Vibrio cholerae serotype O1: alkaline serine protease (UniProt) [Howell 2019]; IvaP [Howell 2019]; subtilisin-like serine protease [Howell 2019]; V. cholerae-secreted serine protease [Howell 2019]; VC_0157 [Howell 2019]

Protein in synthetic construct: studied in [Tulsidas 2009, Pagan 2009, Tiwary 2010, Guang 2009]
Substrates and products in synthetic construct: Suc-Ala-Ala-Pro-Phe-4-nitroanilide + H2O -> Suc-Ala-Ala-Pro-Phe + 4-nitroaniline [Pagan 2009]; 67 kDa gamma-glutamyl transpeptidase + H2O -> 30 kDa gamma-glutamyl transpeptidase + ? (proteolytic digestion of 67 kDa gamma-glutamyl transpeptidase from Bacillus licheniformis ER-15 by subtilisin to the 30 kDa form, which in turn remains associated with subtilisin as a heterodimeric protein) [Tiwary 2010]; peanut flour + H2O -> ? (6 h alcalase hydrolysate) [Guang 2009]
Activators (+) in synthetic construct: glycosylation of subtilisin does not cause any significant tertiary structure changes [Pagan 2009]
Inhibitors (-) in synthetic construct: CrSPI-1 (Kazal-type inhibitor from the hepatopancreas of the Carcinoscorpius rotundicauda, potently inhibits subtilisin) [Tulsidas 2009]
KM in synthetic construct: 0.0027 mM for Suc-Ala-Ala-Pro-Phe-4-nitroanilide (1 mol lactose bound per 1 mol subtilisin, in 10 mM potassium phosphate buffer, pH 7.8, at 25°C) [Pagan 2009]; 0.0036 mM for Suc-Ala-Ala-Pro-Phe-4-nitroanilide (2.2 mol lactose bound per 1 mol subtilisin, in 10 mM potassium phosphate buffer, pH 7.8, at 25°C) [Pagan 2009]; 0.0037 mM for Suc-Ala-Ala-Pro-Phe-4-nitroanilide (3.5 mol lactose bound per 1 mol subtilisin, in 10 mM potassium phosphate buffer, pH 7.8, at 25°C) [Pagan 2009]; 0.0037 mM for Suc-Ala-Ala-Pro-Phe-4-nitroanilide (subtilisin without bound lactose, in 10 mM potassium phosphate buffer, pH 7.8, at 25°C) [Pagan 2009]
kcat in synthetic construct: increasing the level of glycosylation causes a linearly dependent reduction in structural dynamics, which leads to a decrease in the catalytic turnover rate for both, the enzyme acylation and deacylation steps [Pagan 2009]; 90 s-1 for Suc-Ala-Ala-Pro-Phe-4-nitroanilide (3.5 mol lactose bound per 1 mol subtilisin, in 10 mM potassium phosphate buffer, pH 7.8, at 25°C) [Pagan 2009]; 132 s-1 for Suc-Ala-Ala-Pro-Phe-4-nitroanilide (2.2 mol lactose bound per 1 mol subtilisin, in 10 mM potassium phosphate buffer, pH 7.8, at 25°C) [Pagan 2009]; 166 s-1 for Suc-Ala-Ala-Pro-Phe-4-nitroanilide (1 mol lactose bound per 1 mol subtilisin, in 10 mM potassium phosphate buffer, pH 7.8, at 25°C) [Pagan 2009]; 200 s-1 for Suc-Ala-Ala-Pro-Phe-4-nitroanilide (subtilisin without bound lactose, in 10 mM potassium phosphate buffer, pH 7.8, at 25°C) [Pagan 2009]
Function in synthetic construct: physiological function (subtilisin enhances transpeptidase activity of 67 kDa gamma-glutamyl transpeptidase and 30 kDa gamma-glutamyl transpeptidase, by nearly 1.5- and 2fold, respectively. In presence of subtilisin, 30 kDa gamma-glutamyl transpeptidase has improved catalytic efficiency, altered pH and temperature optima and has salt-tolerant glutaminase activity) [Tiwary 2010]; physiological function (peanut hydrolysate obtained after 6 h of digestion by alcalase used to isolate angiotensin I converting enzyme inhibitory peptides) [Guang 2009]
Thermal stability in synthetic construct: 62-71 °C (increasing the level of glycosylation causes a linearly dependent reduction in structural dynamics, which leads to an increase in thermostability: subtilisin without bound lactose: 64°C, 1 mol lactose bound per 1 mol subtilisin: 62°C, 2.2 mol lactose bound per 1 mol subtilisin: 69°C and 3.5 mol lactose bound per 1 mol subtilisin: 71°C) [Pagan 2009]
Crystal structure in synthetic construct: serine protease inhibitor CrSPI-1 complexed with subtilisin. Crystals diffracted to 2.6 A resolution and belong to space group P2(1), with unit-cell parameters a = 73.8, b = 65.0, c = 111.9 A, beta = 95.4. Presence of one heterotrimer (1:2 ratio of CrSPI-1:subtilisin) and one free subtilisin molecule in the asymmetric unit [Tulsidas 2009]
Application in synthetic construct: biotechnology (subtilisin-30 kDa gamma-glutamyl transpeptidase complex exhibits better catalytic properties and can be exploited in various biotechnological applications) [Tiwary 2010]
Names used in synthetic construct: subtilisin [Tulsidas 2009, Tiwary 2010]; subtilisin Carlsberg [Pagan 2009]; Alcalase [Guang 2009]

Protein in Lecanicillium longisporum: KV71, KV22 and KV42 [Bye 2008]
Substrates and products in Lecanicillium longisporum: Bovine serum albumin + H2O -> ? [Bye 2008]; chitin + H2O -> ? [Bye 2008]; cuticle + H2O -> ? (Pr1-like activity on host and non-host cuticle. In KV71 cultures, at 16 and 24 h, similar Pr1-like activity on both aphid and locust cuticle. Filtrates from KV71 and KV42 cultures, that contain cocktails of cuticle-degrading enzymes, hydrolyse 3-4fold more protein from aphid than locust cuticle) [Bye 2008]; KOH chitin + H2O -> ? [Bye 2008]; N-acetylglucosamine + H2O -> ? (restricted feeding of N-acetylglucosamine (the monomer of chitin) to biomass of KV71 induces protease to 61% of that on cuticle) [Bye 2008]; N-succinyl-L-Ala-L-Ala-L-Pro-L-Phe-4-nitroanilide + H2O -> ? [Bye 2008]
Inhibitors (-) in Lecanicillium longisporum: chymostatin [Bye 2008]; not inhibited by 1,10 phenanthroline [Bye 2008]; nitrogen (absence of C or N metabolite repression in subtilisins from KV42 isolate. Together with carbon significantly reduces protease activity of KV71 at 16 and 36 h, and KV22 at 16 h) [Bye 2008]; sucrose (absence of C or N metabolite repression in subtilisins from KV42 isolate. Together with carbon significantly reduces protease activity of KV71 at 16 and 36 h, and KV22 at 16 h) [Bye 2008]; turkey egg white inhibitor [Bye 2008]
pH range in Lecanicillium longisporum: 7-10 [Bye 2008]
pI in Lecanicillium longisporum: 8 (isoelectric focusing, KV42) [Bye 2008]; 8.19 (isoelectric focusing, KV42) [Bye 2008]; 8.62 (isoelectric focusing, KV71) [Bye 2008]; 8.83 (isoelectric focusing, KV71) [Bye 2008]; 8.92 (isoelectric focusing, KV42) [Bye 2008]; 8.98 (isoelectric focusing, KV42) [Bye 2008]; 9.1 (isoelectric focusing, KV71) [Bye 2008]; 9.47 (isoelectric focusing, KV71 and KV42) [Bye 2008]
Names used in Lecanicillium longisporum: subtilisin Pr1-like protease [Bye 2008]

Protein in Rhizopus microsporus var. rhizopodiformis: studied in [Spreer 2006]
Substrates and products in Rhizopus microsporus var. rhizopodiformis: azocasein + H2O -> ? [Spreer 2006]; Bovine serum albumin + H2O -> ? [Spreer 2006]; casein + H2O -> ? [Spreer 2006]; Elastin + H2O -> ? [Spreer 2006]; Hemoglobin + H2O -> ? [Spreer 2006]
Inhibitors (-) in Rhizopus microsporus var. rhizopodiformis: alpha2-Macroglobulin (inhibits alkaline proteolytic activity of purified Arp by 80%) [Spreer 2006]; alkaline proteolytic activity of purified Arp not inhibited by 3,4-dichloroisocumarin, tosyl lysine chloromethyl ketone, tosyl phenylalanine chloromethyl ketone, leupeptin, chymostatin, elastatinal, iodoacetamide, E-64, EDTA, 1,10-phenanthroline, aprotinin, antithrombin III, alpha1-antitrypsin and soybean trypsin inhibitor [Spreer 2006]; pepstatin (almost completely inhibits acid proteolytic activity, does not inhibit alkaline proteolytic activity of purified Arp) [Spreer 2006]; phenylmethylsulfonyl fluoride (inhibits alkaline proteolytic activity of purified Arp by 100%, does not inhibit acid proteolytic activity) [Spreer 2006]
Specific activity in Rhizopus microsporus var. rhizopodiformis: 0.47 µmol/min/mg (culture supernatant) [Spreer 2006]; 696 µmol/min/mg (enzyme purified 1480fold) [Spreer 2006]
Subunits in Rhizopus microsporus var. rhizopodiformis: x * 33000, SDS-PAGE [Spreer 2006]
Molecular weight in Rhizopus microsporus var. rhizopodiformis: 33000 Da (x * 33000, SDS-PAGE) [Spreer 2006]
pH optimum in Rhizopus microsporus var. rhizopodiformis: 10.5 [Spreer 2006]
pH range in Rhizopus microsporus var. rhizopodiformis: 5.5-12 [Spreer 2006]
Temperature optimum in Rhizopus microsporus var. rhizopodiformis: 55 °C [Spreer 2006]
Temperature range in Rhizopus microsporus var. rhizopodiformis: 55-85 °C [Spreer 2006]
pI in Rhizopus microsporus var. rhizopodiformis: 8.8 (determined in granulated dextran gels) [Spreer 2006]
Purification in Rhizopus microsporus var. rhizopodiformis: to homogeneity by ion exchange chromatography and gel filtration. Alkaline proteolytic activity enriched 1480fold with a yield of 27% [Spreer 2006]
Application in Rhizopus microsporus var. rhizopodiformis: medicine (expression during non-fatal human rhinoorbital mucormycosis) [Spreer 2006]
Names used in Rhizopus microsporus var. rhizopodiformis: Arp [Spreer 2006]

Protein in Bacillus intermedius: strain 3-19 [Balaban 2004]
Substrates and products in Bacillus intermedius: benzyloxycarbonyl-L-Ala-L-Ala-L-Leu-4-nitroanilide + H2O -> benzyloxycarbonyl-L-Ala-L-Ala-L-Leu + 4-nitroaniline [Balaban 2004]; casein + H2O -> ? [Balaban 2004]
Metals and ions in Bacillus intermedius: Ca2+ (increase on activity by 20%) [Balaban 2004]
Inhibitors (-) in Bacillus intermedius: diisopropyl fluorophosphate [Balaban 2004]; duck ovomucoid [Balaban 2004]; Hg2+ [Balaban 2004]; p-chloromercuribenzoate (partial inhibition) [Balaban 2004]; phenylmethylsulfonyl fluoride [Balaban 2004]
KM in Bacillus intermedius: 0.0054 mM for benzyloxycarbonyl-L-Ala-L-Ala-L-Leu-4-nitroanilide [Balaban 2004]
kcat in Bacillus intermedius: 16550 s-1 for benzyloxycarbonyl-L-Ala-L-Ala-L-Leu-4-nitroanilide [Balaban 2004]
Source tissue in Bacillus intermedius: culture fluid [Balaban 2004]
Subunits in Bacillus intermedius: x * 28000, SDS-PAGE [Balaban 2004]
Molecular weight in Bacillus intermedius: 28000 Da (x * 28000, SDS-PAGE) [Balaban 2004]
pH optimum in Bacillus intermedius: 8.5 (substrate casein) [Balaban 2004]; 9 (substrate benzyloxycarbonyl-L-Ala-L-Ala-L-Leu-4-nitroanilide) [Balaban 2004]
Temperature optimum in Bacillus intermedius: 55 °C (in presence of Ca2+) [Balaban 2004]
pI in Bacillus intermedius: 9.2 (isoelectric focusing) [Balaban 2004]
pH stability in Bacillus intermedius: 6.3-9.5 [Balaban 2004]
Thermal stability in Bacillus intermedius: 22-45 °C (presence of Ca2+) [Balaban 2004]

Protein in Komagataella pastoris: strains GS115 and KM71 [Salamin 2010]
Substrates and products in Komagataella pastoris: casein + H2O -> ? [Salamin 2010]; Sub2 undergoes self-digestion at high concentrations [Salamin 2010]; N-succinyl-Ala-Ala-Pro-Phe-4-nitroanilide + H2O -> ? [Salamin 2010]
Inhibitors (-) in Komagataella pastoris: antipain (totally inhibits recombinant Sub2) [Salamin 2010]; Aprotinin (inhibits the enzymatic activity by 15%) [Salamin 2010]; chymostatin (totally inhibits recombinant Sub2) [Salamin 2010]; leupeptin (inhibits the enzymatic activity by 20%) [Salamin 2010]; is not inhibited by 1,10-phenanthroline, EDTA, E64, bestatin, phosphoramidon and pepstatin A [Salamin 2010]; phenylmethanesulfonyl fluoride (totally inhibits recombinant Sub2) [Salamin 2010]
Specific activity in Komagataella pastoris: 6 µmol/min/mg (with N-succinyl-Ala-Ala-Pro-Phe-4-nitroanilide as substrate at pH 7.0) [Salamin 2010]
Function in Komagataella pastoris: physiological function (during growth of Pichia pastoris, Sub2 is produced as a secreted enzyme at a concentration of 10 microg/ml of culture supernatant after overexpression of the full-length SUB2 gene. During fermentative production of recombinant enzymes in methanol medium, 1 ml of Pichia pastoris culture supernatant is found to contain approximately 3 ng of Sub2, while the enzyme is not detected during growth in a medium containing glycerol as a carbon source) [Salamin 2010]
Molecular weight in Komagataella pastoris: 37000 Da (sequence analysis or mass spectrometry) [Salamin 2010]
pH optimum in Komagataella pastoris: 6-8 [Salamin 2010]
pH range in Komagataella pastoris: 4-11 [Salamin 2010]
Cloning in Komagataella pastoris: full-length SUB2 gene from strain GS115 transformed into Escherichia coli. Overexpressed in Pichia pastoris KM71 [Salamin 2010]
Purification in Komagataella pastoris: by ion-exchange chromatography [Salamin 2010]
Names used in Komagataella pastoris: SUB2 [Salamin 2010]; subtilisin [Salamin 2010]

Protein in Akanthomyces muscarius: KV01 and KV54 [Bye 2008]
Substrates and products in Akanthomyces muscarius: Bovine serum albumin + H2O -> ? [Bye 2008]; chitin + H2O -> ? [Bye 2008]; cuticle + H2O -> ? (Pr1-like activity on host and non-host cuticle. In KV01 cultures, at 16 h, similar Pr1-like activity on both aphid and locust cuticle) [Bye 2008]; KOH chitin + H2O -> ? [Bye 2008]; N-acetylglucosamine + H2O -> ? (N-acetylglucosamine has little effect on subtilisin production by KV01 (11% of that on cuticle)) [Bye 2008]; N-succinyl-L-Ala-L-Ala-L-Pro-L-Phe-4-nitroanilide + H2O -> ? [Bye 2008]
Inhibitors (-) in Akanthomyces muscarius: chymostatin [Bye 2008]; not inhibited by 1,10 phenanthroline [Bye 2008]; nitrogen (together with carbon significantly reduces protease activity of KV01 at 16 and 36 h, and KV54 at 16 h) [Bye 2008]; sucrose (together with carbon significantly reduces protease activity of KV01 at 16 and 36 h, and KV54 at 16 h) [Bye 2008]; turkey egg white inhibitor [Bye 2008]
pH range in Akanthomyces muscarius: 7-10 [Bye 2008]
pI in Akanthomyces muscarius: 9.47 (KV01) [Bye 2008]
Names used in Akanthomyces muscarius: subtilisin Pr1-like protease [Bye 2008]

Protein in Plasmodium berghei: PIMMS2 (A0A509AKI1) [Armistead 2018]
Function in Plasmodium berghei: evolution (enzyme SOPT has a PEXEL-like sequence, is predicted to contain a subtilisin-like fold with a non-canonical catalytic triad, and is orthologous to Plasmodium falciparum SOPT. The function of SOPT is conserved in different Plasmodium species, overview) [Armistead 2018]; malfunction (the mutant PbDELTASOPT/PIMMS2 produces low numbers of salivary gland sporozoites) [Armistead 2018]; homology modeling of Plasmodium berghei SOPT, overview [Armistead 2018]; physiological function (Plasmodium berghei PbSOPT/PIMMS2 is dispensable for ookinete development, and PbSOPT/PIMMS2 is dispensable for sporozoite infectivity and establishing patency. PIMMS2 is involved in midgut traversal in Anopheles gambiae. SOPT facilitates transmission of Plasmodium berghei ookinetes to mosquitoes) [Armistead 2018]
Localisation in Plasmodium berghei: enzyme SOPT contains a signal peptide [Armistead 2018]
Source tissue in Plasmodium berghei: ookinete (the enzyme is expressed in asexual, ookinete and sporozoite stages. SOPT is not exported to the erythrocyte but is expressed in ookinetes at the parasite periphery) [Armistead 2018]
Variants in Plasmodium berghei: generation of enzyme-deficient mutant PbDELTASOPT/PIMMS2, production of oocysts and sporozoites in mosquitoes containing PbDELTASOPT/PIMMS2 parasites [Armistead 2018]
Cloning in Plasmodium berghei: gene PBANKA_1106900, genetic structure, sequence comparisons [Armistead 2018]
Names used in Plasmodium berghei: PBANKA_1106900 [Armistead 2018]; PbSOPT [Armistead 2018]; PIMMS2 [Armistead 2018]; SOPT [Armistead 2018]; subtilisin-like ookinete protein [Armistead 2018]; subtilisin-like ookinete protein important for transmission [Armistead 2018]

Protein in Trichoderma harzianum: S5S2B8 (gene ThSS45) [Fan 2014]
Function in Trichoderma harzianum: evolution (the enzyme is a member of the peptidases_S8/PCSK9/proteinase K-like family (Pf00082)) [Fan 2014]; physiological function (the serine protease may be involved in both mycoparasitism and antibiotic secretion) [Fan 2014]
Expression in Trichoderma harzianum: up-regulated (transcription of gene ThSS45 is up-regulated when grown in mineral medium, under carbon starvation, and nitrogen starvation, and in the presence of 1% root powder (3.5fold), 1% stem powder, and 1% leaf powder derived from Populus davidiana × P. bolleana (Shanxin poplar) aseptic seedlings. Gene transcription of ThSS45 is also slightly up-regulated by 1% Alternaria alternata cell wall and 5% Alternaria alternata fermentation liquid) [Fan 2014]
Localisation in Trichoderma harzianum: extracellular [Fan 2014]
Subunits in Trichoderma harzianum: x * 44900, about, sequence calculation, x * 69000, recombinant enzyme, SDS-PAGE [Fan 2014]
Molecular weight in Trichoderma harzianum: 44900 Da (x * 44900, about, sequence calculation, x * 69000, recombinant enzyme, SDS-PAGE) [Fan 2014]; 69000 Da (x * 44900, about, sequence calculation, x * 69000, recombinant enzyme, SDS-PAGE) [Fan 2014]
pH optimum in Trichoderma harzianum: 7 (recombinant enzyme) [Fan 2014]
Temperature optimum in Trichoderma harzianum: 40 °C (recombinant enzyme) [Fan 2014]
pI in Trichoderma harzianum: 5.91 (sequence calculation) [Fan 2014]
Cloning in Trichoderma harzianum: gene ThSS45, DNA and amino acid sequence determination and analysis, phylogenetic tree, quantitative expression analysis, recombinant expression in in Escherichia coli strain BL21 [Fan 2014]
Names used in Trichoderma harzianum: subtilisin-like serine protease [Fan 2014]; ThSS45 [Fan 2014]

Protein in Sarocladium strictum: an avirulent isolate [Chalfoun 2013]
Substrates and products in Sarocladium strictum: N-succinyl-Ala-Ala-Pro-Phe-4-nitroanilide + H2O -> N-succinyl-Ala-Ala-Pro-Phe + 4-nitroaniline [Chalfoun 2013]; Nalpha-benzoyl-DL-Arg-4-nitroanilide + H2O -> Nalpha-benzoyl-DL-Arg + 4-nitroaniline [Chalfoun 2013]
Function in Sarocladium strictum: physiological function (fungal subtilisin is a defense elicitor, culture filtrates from avirulent Acremonium spp. induce resistance against pathogens in strawberry plants or accumulation of reactive oxygen species (e.g. H2O2 and O2 -) and callose in Arabidopsis thaliana plants, expression analysis of defense-related genes in strawberry and defense responses induced by the enzyme in Arabidopsis leaves, overview) [Chalfoun 2013]
Localisation in Sarocladium strictum: extracellular [Chalfoun 2013]
Subunits in Sarocladium strictum: x * 34000, SDS-PAGE [Chalfoun 2013]
Molecular weight in Sarocladium strictum: 34000 Da (x * 34000, SDS-PAGE) [Chalfoun 2013]
pH optimum in Sarocladium strictum: 7.5 (assay at) [Chalfoun 2013]
Temperature optimum in Sarocladium strictum: 37 °C (assay at) [Chalfoun 2013]
pI in Sarocladium strictum: 8.8 (isoelectric focusing) [Chalfoun 2013]
Cloning in Sarocladium strictum: DNA and amino acid sequence determination and analysis, expression in Escherichia coli strain DH5alpha [Chalfoun 2013]
Purification in Sarocladium strictum: native enzyme from culture filtrate by ultrafiltration, anion exchange and hydrophobic interaction chromatography, to homogeneity [Chalfoun 2013]
Names used in Sarocladium strictum: AsES [Chalfoun 2013]

Protein in Plasmodium falciparum: PF3D7_0507300 (Q8I429) [Armistead 2018]
Function in Plasmodium falciparum: evolution (enzyme SOPT has a PEXEL-like sequence, it is predicted to contain a subtilisin-like fold with a non-canonical catalytic triad, and it is orthologous to Plasmodium berghei PIMMS2. The function of SOPT is conserved in different Plasmodium species, overview) [Armistead 2018]; malfunction (SOPT-deficient parasites develop normally through the asexual and sexual stages and produce equivalent numbers of ookinetes to NF54 controls, but they form fewer oocysts and sporozoites in mosquitoes) [Armistead 2018]; homology modeling of Plasmodium falciparum SOPT, overview [Armistead 2018]; physiological function (Plasmodium falciparum subtilisin-like ookinete protein SOPT plays an important and conserved role during ookinete infection of the Anopheles stephensi midgut. It may be involved in infecting the human or mosquito host. SOPT facilitates transmission of Plasmodium falciparum ookinetes to mosquitoes) [Armistead 2018]
Localisation in Plasmodium falciparum: enzyme SOPT contains a signal peptide [Armistead 2018]
Source tissue in Plasmodium falciparum: ookinete (the enzyme is expressed in asexual, ookinete and sporozoite stages. SOPT is not exported to the erythrocyte but is expressed in ookinetes at the parasite periphery) [Armistead 2018]
Cloning in Plasmodium falciparum: gene PF3D7_0507300, genetic structure, sequence comparisons [Armistead 2018]
Names used in Plasmodium falciparum: PF3D7_0507300 [Armistead 2018]; SOPT [Armistead 2018]; subtilisin-like ookinete protein [Armistead 2018]; subtilisin-like ookinete protein important for transmission [Armistead 2018]

Protein in Geobacillus stearothermophilus: subtilisin J, Bacillus stearothermophilus NCIMB10278 gene expressed in Bacillus subtilis DB104/pZS101 [Jang 1993]
Source tissue in Geobacillus stearothermophilus: culture medium [Jang 1993]
Molecular weight in Geobacillus stearothermophilus: 27500 Da (Bacillus stearothermophilus NCIMB10278 gene expressed in Bacillus subtilis DB104/pZS101) [Jang 1993]
pH optimum in Geobacillus stearothermophilus: 9 [Jang 1993]
Temperature optimum in Geobacillus stearothermophilus: 60 °C [Jang 1993]
Thermal stability in Geobacillus stearothermophilus: Ca2+ stabilizes the enzyme upon heat treatment [Jang 1993]; 60 °C (30 min, presence of 2 mM calcium, about 50% loss of activity) [Jang 1993]
Stability in Geobacillus stearothermophilus: Ca2+ stabilizes the enzyme upon heat treatment [Jang 1993]
Cloning in Geobacillus stearothermophilus: Bacillus stearothermophilus NCIMB10278 gene expressed in Bacillus subtilis DB104/pZS101 [Jang 1993]
Purification in Geobacillus stearothermophilus: NCIMB10278, gene expressed in Bacillus subtilis DB104/pZS101 [Jang 1993]
Names used in Geobacillus stearothermophilus: Subtilisn J [Jang 1993]

Protein in Lysinibacillus sphaericus: studied in [Almog 2008]; Q9S3L6 [Almog 2009]
Metals and ions in Lysinibacillus sphaericus: Ca2+ (five binding sites, important for correct folding) [Almog 2008]; Ca2+ (calcium-loaded state of five ions bound to each of the two subtilisin molecules. Three of the binding sites have two side chains of an acidic residue coordinating the calcium ion, whereas the other two binding sites have either a main-chain carbonyl, or only one acidic residue side chain coordinating the calcium ion) [Almog 2009]
Temperature range in Lysinibacillus sphaericus: cold adapted, negatively charged residues on the surface may be responsible for cold adaptation [Almog 2008]
Thermal stability in Lysinibacillus sphaericus: the high structural similarity between Bacillus sphaericus Sph and S41 and their identical calcium-binding mode, indicates that the calcium-loaded state is not responsible for the cold adaptation of S41 [Almog 2009]
Crystal structure in Lysinibacillus sphaericus: by the hanging drop vapor-diffusion method, at 0.8 A resolution. Crystals belong to the monoclinic space group P21. Unit cell parameters are a = 46.09 A, b = 62.67 A, c = 84.87 A, and beta = 95.5°, indicating two molecules of Sph in the asymmetric unit. The crystal structures of the psychrophilic Bacillus TA41 subtilisin S41 and the mesophilic subtilisin Sph are nearly identical with the same calcium-loaded state in that five calcium ions are bound to each protein molecule [Almog 2009]; by the hanging drop vapor-diffusion method, at 1.4 A resolution. Crystals belong to either the tetragonal space group P41212 or P43212. Unit cell dimensions are a = b = 61 A and c = 174.77 A , indicating one monomer in the asymmetric unit. The crystal structures of the psychrophilic subtilisin S41 and the mesophilic Bacillus sphaericus subtilisin Sph are nearly identical with the same calcium-loaded state in that five calcium ions are bound to each protein molecule [Almog 2009]
Names used in Lysinibacillus sphaericus: subtilisin Sph [Almog 2008, Almog 2009]; Subtilisin S41 [Almog 2009]

Protein in Vibrio sp.: Q8GB52 [Almog 2008]; studied in [Tiberti 2011]
Cofactors in Vibrio sp.: does not depend on a cofactor [Almog 2008]
Metals and ions in Vibrio sp.: Ca2+ (three binding sites, important for correct folding) [Almog 2008]
Subunits in Vibrio sp.: monomer [Almog 2008]
Temperature range in Vibrio sp.: cold adapted, negatively charged residues on the surface may be responsible for cold adaptation [Almog 2008]
Crystal structure in Vibrio sp.: high content of acidic residues mainly found on its surface, making it charged [Almog 2008]
Names used in Vibrio sp.: subtilisin-like protease [Almog 2008]; psychrophilic subtilisin-like protease [Tiberti 2011]

References:
[Jang 1993] Jang, J.S.; Kang, D.O.; Park, K.S.; Byun, S.M. Purification and characterization of recombinant Bacillus stearothermophilus subtilisin J (1993), Korean Biochem. J., 26, 595-601.
[Balaban 2004] Balaban, N.P.; Mardanova, A.M.; Sharipova, M.R.; Gabdrakhmanova, L.A.; Sokolova, E.A.; Rudenskaya, G.N.; Leshchinskaya, I.B. Purification and characterization of serine proteinase 2 from Bacillus intermedius 3-19 (2004), Biochemistry (Moscow), 69, 420-426.
[Almog 2008] Almog, O.; Kogan, A.; de Leeuw, M.; Gdalevsky, G.Y.; Cohen-Luria, R.; Parola, A.H. Structural insights into cold inactivation of tryptophanase and cold adaptation degrees of subtilisin S41: Minireview (2008), Biopolymers, 89, 354-359.
[Bye 2008] Bye, N.J.; Charnley, A.K. Regulation of cuticle-degrading subtilisin proteases from the entomopathogenic fungi, Lecanicillium spp: implications for host specificity (2008), Arch. Microbiol., 189, 81-92.
[Spreer 2006] Spreer, A.; Ruechel, R.; Reichard, U. Characterization of an extracellular subtilisin protease of Rhizopus microsporus and evidence for its expression during invasive rhinoorbital mycosis (2006), Med. Mycol., 44, 723-731.
[Tulsidas 2009] Tulsidas, S.R.; Thangamani, S.; Ho, B.; Sivaraman, J.; Ding, J.L. Crystallization of a nonclassical Kazal-type Carcinoscorpius rotundicauda serine protease inhibitor, CrSPI-1, complexed with subtilisin (2009), Acta Crystallogr. Sect. F, 65, 533-535.
[Salamin 2010] Salamin, K.; Sriranganadane, D.; Lechenne, B.; Jousson, O.; Monod, M. Secretion of an endogenous subtilisin by Pichia pastoris strains GS115 and KM71 (2010), Appl. Environ. Microbiol., 76, 4269-4276.
[Pagan 2009] Pagan, M.; Sola, R.J.; Griebenow, K. On the role of protein structural dynamics in the catalytic activity and thermostability of serine protease subtilisin Carlsberg (2009), Biotechnol. Bioeng., 103, 77-84.
[Tiwary 2010] Tiwary, E.; Gupta, R. Improved catalytic efficiency of a monomeric gamma-glutamyl transpeptidase from Bacillus licheniformis in presence of subtilisin (2010), Biotechnol. Lett., 32, 1137-1141.
[Guang 2009] Guang, C.; Phillips, R.D. Purification, activity and sequence of angiotensin I converting enzyme inhibitory peptide from alcalase hydrolysate of peanut flour (2009), J. Agric. Food Chem., 57, 10102-10106.
[Almog 2009] Almog, O.; Gonzalez, A.; Godin, N.; De Leeuw, M.; Mekel, M.; Klein, D.; Braun, S.; Shoham, G.; Walter, R. The crystal structures of the psychrophilic subtilisin S41 and the mesophilic subtilisin Sph reveal the same calcium-loaded state (2009), Proteins, 74, 489-496.
[Tiberti 2011] Tiberti, M.; Papaleo, E. Dynamic properties of extremophilic subtilisin-like serine-proteases (2011), J. Struct. Biol., 174, 69-83.
[Chalfoun 2013] Chalfoun, N.R.; Grellet-Bournonville, C.F.; Martinez-Zamora, M.G.; Diaz-Perales, A.; Castagnaro, A.P.; Diaz-Ricci, J.C. Purification and characterization of AsES protein: a subtilisin secreted by Acremonium strictum is a novel plant defense elicitor (2013), J. Biol. Chem., 288, 14098-14113.
[Fan 2014] Fan, H.; Liu, Z.; Zhang, R.; Wang, N.; Dou, K.; Mijiti, G.; Diao, G.; Wang, Z. Functional analysis of a subtilisin-like serine protease gene from biocontrol fungus Trichoderma harzianum (2014), J. Microbiol., 52, 129-138.
[Howell 2019] Howell, M.; Dumitrescu, D.G.; Blankenship, L.R.; Herkert, D.; Hatzios, S.K. Functional characterization of a subtilisin-like serine protease from Vibrio cholerae (2019), J. Biol. Chem., 294, 9888-9900 .
[Armistead 2018] Armistead, J.S.; Jennison, C.; O'Neill, M.T.; Lopaticki, S.; Liehl, P.; Hanson, K.K.; Annoura, T.; Rajasekaran, P.; Erickson, S.M.; Tonkin, C.J.; Khan, S.M.; Mota, M.M.; Boddey, J.A. Plasmodium falciparum subtilisin-like ookinete protein SOPT plays an important and conserved role during ookinete infection of the Anopheles stephensi midgut (2018), Mol. Microbiol., 109, 458-473 .